Candidate Homo sapiens genes, from OCR of the figure and alias matching: CTNNB1, AR, IGF1, TWIST1, CDKN1A, TP53, SSB

Paper: PMC8350018
Pathway figure: Bisphenol A-induced DNA damages promote to lymphoma progression in human lymphoblastoid cells through aberrant CTNNB1 signaling pathway
